Pathway figure: Metabolic pathway proposed for B‐isomer propylene glycol ether
Paper: In Vitro Hepatic Metabolism Input Parameters Support Toxicokinetic Simulations for the Formation of Methoxy Propionic Acid From β‐Isomer Propylene Glycol Methyl Ether. Sophie Werner, et al. Pharmacol Res Perspect. 2024 Dec;12(6). PMC11629119, F1

Caption: Metabolic pathway proposed for β‐isomer propylene glycol ether. The primary alcohol group of β‐isomer propylene glycol ether is majorly metabolized via the alcohol dehydrogenase and aldehyde dehydrogenase to an alkoxy propionic acid metabolite. Minor pathways are proposed to be the metabolism to propylene glycol via CYP450 enzymes, followed by the exhalation of CO2, and the formation of glucuronide and sulfate conjugates by uridine diphosphate glycosyltransferases (UGTs) and sulfotransferases (SULTs); R1 = alkyl chain. Illustration created with BioRender.com. Data based on literature [13, 17, 18]
